MAGEA6 (melanoma antigen family A, 6)
Signalling relations curated in SPIKE. Organism: Homo sapiens.

- Interacts with: HEBP1 (IP) [PMID 17353931]; HELLS (Y2H) [PMID 17145710, 17353931]; DDOST (Y2H) [PMID 17145710, 17353931]; DCTN1 (Y2H) [PMID 17145710, 17353931]; ARMC6 (Y2H) [PMID 17145710]; LRPPRC (Y2H) [PMID 17145710, 17353931]; CCDC47 (Y2H) [PMID 17145710, 17353931]; HDLBP (Y2H) [PMID 17145710, 17353931]; COPB2 (Y2H) [PMID 17145710]; BRINP1 (IP) [PMID 17353931]; GTF2I (Y2H) [PMID 17145710, 17353931]; HSPB1 (Y2H) [PMID 17145710]; CCAR2 (Y2H) [PMID 17145710, 17353931]; IMMT (Y2H) [PMID 17145710, 17353931]; VDAC3 (Y2H) [PMID 17145710]; EIPR1 (Y2H) [PMID 17145710]; GTF3C3 (Y2H) [PMID 17145710]; HSPB2 (IP) [PMID 17353931]; CUL2 (Y2H) [PMID 17145710]; SYMPK (Y2H) [PMID 17145710]; SBDS (Y2H) [PMID 17145710, 17353931]; RIOK3 (Y2H) [PMID 17145710, 17353931]; GCN1 (IP) [PMID 17353931]; RAB3GAP1 (Y2H) [PMID 17145710, 17353931]; EIF4G2 (Y2H) [PMID 17145710, 17353931]
- Interacts with: SRPRB (Y2H) [PMID 17145710]; PBK (IP) [PMID 17353931]; HDAC1 (Y2H) [PMID 17145710, 17353931]; SNRPA1 (Y2H) [PMID 17145710]; RPAP1 (Y2H) [PMID 17145710, 17353931]; PPM1B (Y2H) [PMID 17145710]; PPP2CB (IP) [PMID 17353931]; POLD1 (Y2H) [PMID 17145710, 17353931]; GLS (Y2H) [PMID 17145710, 17353931]; SEC63 (Y2H) [PMID 17145710, 17353931]; RPN2 (Y2H) [PMID 17145710, 17353931]; DNAAF5 (Y2H) [PMID 17145710, 17353931]; SNRNP40 (Y2H) [PMID 17145710, 17353931]; XPO5 (Y2H) [PMID 17145710, 17353931]; EIF4G1 (Y2H) [PMID 17145710, 17353931]; ATXN10 (Y2H) [PMID 17145710, 17353931]